Indole alkaloid biosynthesis (SABIO-RK pathway)

1. NAD+ + Chanoclavine-I <-> NADH + H+ + Chanoclavine-I aldehyde
   chanoclavine-I dehydrogenase (EC 1.1.1.332): Aspergillus fumigatus fgaDH (D3J0Z1)
2. Acetyl-CoA + Fumigaclavine B <-> Coenzyme A + Fumigaclavine A
   fumigaclavine B O-acetyltransferase (EC 2.3.1.205): Aspergillus fumigatus easN (Q4WZ64)
3. Acetyl-CoA + Deacetylvindoline <-> Coenzyme A + Vindoline
   deacetylvindoline O-acetyltransferase (EC 2.3.1.107): Catharanthus roseus DAT (Q9ZTK5)
   inhibitors (-): Tabersonine
4. Acetyl-CoA + Minovincinine <-> Coenzyme A + Echitovenine
   Acyltransferases (EC 2.3.1): Catharanthus roseus TAT (A0A2K8FQU5), MAT (Q8GZU0)
5. Acetyl-CoA + 16-Epivellosimine <-> Coenzyme A + Vinorine
6. L-Tryptophan + Dimethylallyl diphosphate <-> Diphosphate + 4-(3-Methylbut-2-enyl)-L-tryptophan
   4-dimethylallyltryptophan synthase (EC 2.5.1.34): Aspergillus fumigatus dmaW (Q50EL0); Claviceps fusiformis dmaW (Q12594); Claviceps purpurea dmaW (Q12594)
   activators (+): Ca2+; Mg2+
7. L-Tryptophan <-> CO2 + Tryptamine
   aromatic-L-amino-acid decarboxylase (EC 4.1.1.28): Bacillus atrophaeus I0DFJ0; Capsicum annuum TDC1 (C0LIF1)
   cofactors: Pyridoxal phosphate
8. H2O + 3-alpha(S)-Strictosidine <-> Tryptamine + Secologanin
9. H2O + 3-alpha(S)-Strictosidine <-> D-Glucose + Strictosidine aglycone
10. NADP+ + 10-Deoxysarpagine <-> H+ + NADPH + Vellosimine
11. H+ + NADPH + O2 + 10-Deoxysarpagine <-> H2O + NADP+ + Sarpagine
12. Geissoschizine <-> Polyneuridine aldehyde
13. Ajmalicine <-> Serpentine
14. NADP+ + 17-O-Acetylnorajmaline <-> H+ + NADPH + 1,2-Dihydrovomilenine
15. H2O + 17-O-Acetylnorajmaline <-> Acetate + Norajmaline
16. UDPglucose + Vomilenine <-> UDP + Raucaffricine
17. UDP-D-glucose + Vomilenine <-> UDP + Raucaffricine
18. S-Adenosyl-L-methionine + 16-Methoxy-2,3-dihydro-3-hydroxytabersonine <-> S-Adenosyl-L-homocysteine + Desacetoxyvindoline
19. S-Adenosyl-L-methionine + Norajmaline <-> S-Adenosyl-L-homocysteine + Ajmaline
20. S-Adenosyl-L-methionine + 16-Hydroxytabersonine <-> H+ + S-Adenosyl-L-homocysteine + 16-Methoxytabersonine
21. O2 + 2-Oxoglutarate + Desacetoxyvindoline <-> CO2 + Succinate + Deacetylvindoline
22. Vindoline + Catharanthine <-> 3',4'-Anhydrovinblastine
23. H+ + NADPH + O2 + Vinorine <-> H2O + NADP+ + Vomilenine
24. Strictosidine aglycone <-> Dialdehyde
25. H2O + Polyneuridine aldehyde <-> Methanol + CO2 + 16-Epivellosimine
26. NADP+ + 1,2-Dihydrovomilenine <-> H+ + NADPH + Vomilenine
27. H2O + Raucaffricine <-> D-Glucose + Vomilenine
28. H2O + 16-Methoxytabersonine <-> 16-Methoxy-2,3-dihydro-3-hydroxytabersonine
29. 3',4'-Anhydrovinblastine <-> Vinblastine
30. H+ + Dialdehyde <-> H2O + 4,21-Dehydrocorynantheine aldehyde
31. 16-Epivellosimine <-> Vellosimine
32. Vinblastine <-> Vincristine
33. 4,21-Dehydrocorynantheine aldehyde <-> 4,21-Dehydrogeissoschizine
34. 4,21-Dehydrogeissoschizine <-> Stemmadenine
35. 4,21-Dehydrogeissoschizine <-> 19-epi-Cathenamine
36. 4,21-Dehydrogeissoschizine <-> Cathenamine
37. Stemmadenine <-> Tabersonine
38. Stemmadenine <-> Catharanthine
39. Tabersonine <-> 19-Hydroxytabersonine
40. Tabersonine <-> Lochnerinine
41. H+ + NADPH + O2 + Tabersonine <-> H2O + NADP+ + 16-Hydroxytabersonine
   tabersonine 16-hydroxylase (EC 1.14.14.103): Catharanthus roseus CYP71D12 (P98183), CYP71D351 (U5HKE8)
   inhibitors (-): 1-Phenylimidazole; Clotrimazole; Cytochrome c; Miconazole; Piperonylbutoxide; Tricliphane
42. H+ + NADPH + O2 + Tabersonine <-> H2O + NADP+ + Lochnericine
   With reduced flavin or flavoprotein as one donor, and incorporation of one atom of oxygen (EC 1.14.14): Catharanthus roseus TEX1 (A0A343URW6), TEX2 (A0A343URW7)
43. Tabersonine <-> Horhammericine
44. Tabersonine <-> Minovincinine
45. 19-Hydroxytabersonine <-> Horhammericine
46. Lochnericine <-> Horhammericine